Organism: Homo sapiens

Steps (the source gives no order):

Reaction 1: Vpr binds nucleoporins
Vpr binds to nucleoporins.
Reaction: IN bound to sticky 3' ends of viral DNA in PIC [cytosol] + Nuclear Pore Complex (NPC) [nuclear envelope] → PIC anchored to the NPC [nuclear envelope]
Where:
  IN bound to sticky 3' ends of viral DNA in PIC = complex of VPU (P05919) protein, REV (P04618) protein, p6 protein, VPR, MA, BANF1, HMGA1, PSIP1, IN bound to sticky 3' ends of viral DNA, VIF (P69723) protein
  p6 protein = any of p6 (P04585) protein (gag-pol), p6 (P04591) protein (gag)
  MA = any of MA (P04591) protein (gag), MA (P04585) protein (gag-pol)
  IN bound to sticky 3' ends of viral DNA = complex of 2 IN (Integrase) (P04585) protein (gag-pol), viral DNA with 3' sticky ends
  viral DNA with 3' sticky ends = complex of viral minus strand DNA with sticky 3' end, viral plus strand DNA with sticky 3' end
  Nuclear Pore Complex (NPC) = complex of 16 NUP210, 32 Nup107-160 complex, 32 Nup62 Complex, 32 Nup93 complex, 16 Tpr, 16 POM121, 32 Nup50, 8 Nup153, 8 AAAS(1-546), 8 Nup214, 48 RAE1, 8 NUP98, 16 Nup188, 8 RANBP2, 16 NUPL2 (NUP42), 32 NDC1, 32 Nup88, 16 SEH1L-2
  Nup107-160 complex = complex of Nup107, SEC13, NUP98-5, Nup37, Nup133, SEH1L-1, Nup85, Nup160, Nup43
  Nup62 Complex = complex of Nup62, Nup54, NUP58
  NUP58 = any of NUP58-1, NUP58-2
  Nup93 complex = complex of Nup93, NUP35, Nup205, Nup155
  POM121 = any of POM121, POM121C
  NUP98 = any of NUP98-4, NUP98-3
  PIC anchored to the NPC = complex of IN bound to sticky 3' ends of viral DNA in PIC, Nuclear Pore Complex (NPC)
PMID: 12228227
Leads on, in another pathway, to: Import of PIC to the Host Nucleus

Reaction 2: Interaction of Vpr with importin alpha
Vpr interacts with importin-alpha through alphaH1 and alphaH2. The interaction via alphaH1 is indispensable for the nuclear entry of Vpr (Kamata et al., 2005) .
Reaction: IN bound to sticky 3' ends of viral DNA in PIC + KPNA1 → Vpr:importin-alpha complex
Compartment: cytosol
Where:
  Vpr:importin-alpha complex = complex of IN bound to sticky 3' ends of viral DNA in PIC, KPNA1
PMID: 9582382, 15731250, 9436978

Genes (34): AAAS, BANF1, HMGA1, KPNA1, NDC1, NUP107, NUP133, NUP153, NUP155, NUP160, NUP188, NUP205, NUP210, NUP214, NUP35, NUP37, NUP42, NUP43, NUP50, NUP54, NUP58, NUP62, NUP85, NUP88, NUP93, NUP98, POM121, POM121C, PSIP1, RAE1, RANBP2, SEC13, SEH1L, TPR
HIV-1 M:B_HXB2R genes: gag, gag-pol, rev, vif, vpr, vpu

Pathway: Vpr-mediated nuclear import of PICs
Reactome R-HSA-180910

Parent pathway: Interactions of Vpr with host cellular proteins

Vpr appears to function in anchoring the PIC to the nuclear envelope. This anchoring likely involves interactions between Vpr and host nucleoporins.